(2S)-2-amino-2'-deoxyadenylo-succinate (cpd39454) in ModelSEED biochemistry

formula C14H15N6O10P, charge -4; SMILES Nc1nc(N[C@@H](CC(=O)[O-])C(=O)[O-])c2ncn([C@H]3C[C@H](O)[C@@H](COP(=O)([O-])[O-])O3)c2n1; InChIKey GOIAPHWMMMFKRU-RULNZFCNSA-J

Synonyms: 2-amino-2'-deoxy-N6-[(2S)-succino]adenylate; ADAS; N(6)-succino-2-amino-2'-deoxyadenylate; dSMP

MetaCyc CPD-24552; ChEBI 172924

Formed in:
- ATP + L-Aspartate + dGMP <=> ADP + Phosphate + 2 H+ + (2S)-2-amino-2'-deoxyadenylo-succinate (rxn56361)
Consumed in:
- (2S)-2-amino-2'-deoxyadenylo-succinate <=> Fumarate + dZMP (rxn56363)